Tumor Microenvironment Drives Intrahepatic Cholangiocarcinoma Progression
The Tumor Microenvironment Drives Intrahepatic Cholangiocarcinoma Progression. Serena Mancarella, et al. Int J Mol Sci. 2022 Apr;23(8):4187. PMC9032805, F3

Bioinformatic analysis of networks with ingenuity pathway analysis (IPA). The analysis reports annotated interactions between genes modulated by Crenigacestat treatment in the HuCCT1-xenograft mouse model. The top-ranked network showing a high degree of interconnectivity between genes and the IPA functional category of this network was cancer, cell morphology, and tissue development. The Figure shows that Crenigacestat downregulated key Notch signaling genes, confirming the specificity of the treatment. Up- (red) and down- (green) regulated genes are indicated.

Automatic matches of the figure's words to Homo sapiens gene names (unchecked): CP, SLC14A1, NOTO, MAP2, MAP2K1, TMEM67, NR4A2, RAB25, ATP6AP1, COX6A1, ATP6V1F, COXFA4
Automatic matches of the figure's words to Mus musculus gene names (unchecked): Cp, Slc14a1, Noto, Map2, Map2k1, Tmem67, Nr4a2, Rab25, Atp6ap1, Cox6a1, Atp6v1f, Coxfa4
